Hoxa9: innate immunity interactions
Curated in InnateDB. Organism: Mus musculus.

Hoxa9 physically interacts with Meis1 (physical interaction). two hybrid, PMID 16087734; two hybrid, PMID 15617687